Tricarboxylic acid (TCA) cycle

Organism: Babesia bovis T2Bo
Source: Library of Apicomplexan Metabolic Pathways (LAMP)

Tricarboxylic acid cycle also called citrate cycle and Krebs cycle is the third step in aerobic respiration. In eukaryotes, this process takes place in the mitochondrial matrix. It utilises acetyl-CoA from pyruvate oxidation or fatty acid/protein degradation as substrate. In addition, each cycle utilises 2 H2O molecules and generates CO2 and coenzyme-A. This is a cycle of eight enzymes catalysing nine reactions where oxaloacetate, which reacts with acetyl-CoA in the first step, is replenished in the last step. The reverse of this cycle called reverse or reductive Krebs cycle also occurs in some bacteria which utilises CO2 and H2O to synthesise carbon compounds.
Genes for all the enzymes of this pathway are present in the Piroplasma genomes. It has been demonstrated that the TCA cycle is not involved in the energy generation at least in the intracellular schizont stage of Theileria parva. The enzyme assays carried out by Kiama et al showed that the activities of most of the enzymes of TCA cycle are extremely low (0.3 – 1.6 nmol/min/mg protein). The higher activities were seen with malate dehydrogenase (both malate oxidation (55.7 nmol/min/mg protein) and oxaloacetate reduction (15.5 nmol/min/mg protein)), fumarase (23.6 nmol/min/mg protein) and succinate dehydrogenase (6.1 nmol/min/mg protein). This suggests that only a branch of TCA cycle is active in the schizont stage [1]. The anaplerotic reactions in the pyruvate metabolism pathway lead to increased synthesis of oxaloacetate. Therefore, the enzymes malate dehydrogenase, fumerase and succinate dehydrogenase will operate in the reverse direction of TCA cycle, synthesising succinate. This may be due to the accumulation of oxaloacetate. It was also speculated that succinate might not be the end product and the formation of succinate is coupled to electron transport chain and pyrimidine synthesis as in Plasmodium falciparum. The investigations with radio-labelled substrates and enzyme assays in uninfected erythrocytes, erythrocytes infected with Babesia rodhaini and freed parasites also demonstrated the absence of complete TCA cycle. Incorporation of 14C-labelled fumarate and malate and high levels of malate dehydrogenase were also observed in B. rodhaini. There was no evidence of either succinate synthesis or metabolism observed with radio-labelling. In addition, the activity of succinate dehydrogenase enzyme was not detectable. This study also suggested that the pathway from oxaloacetate to 2-oxoglutarate generation is functional [2]. Despite the presence of all enzymes of TCA cycle in P. falciparum, functional pathway is absent at least in the asexual stages. Therefore, Plasmodium does not require TCA cycle for energy generation [3] and depends on glycolysis and fermentation alone for energy needs [4]. The evidence above suggests the same for asexual stages of Piroplasms. The need for functional TCA cycle in the vector stages of Piroplasma and Plamodia is not yet known.

Sources and fates of metabolites:
- substrate CoA, from CoA biosynthesis
- product Malate, used in Host
- substrate Glutamate, from Glutamate metabolism
- product Acetyl-CoA, used in Pyruvate metabolism
- substrate 2-oxoglutarate, from Pyruvate metabolism

Enzymes:
- Isocitrate dehydrogenase; EC Number: 1.1.1.42; Gene id: BBOV_III007260
- Malate:quinone oxidoreductase; EC Number: 1.1.5.4; Gene id: BBOV_III000580
- Oxoglutarate dehydrogenase E1 subunit (part of oxoglutarate dehydrogenase complex); EC Number: 1.2.4.2; Gene id: BBOV_I002070
- Succinate dehydrogenase; EC Number: 1.3.99.1; Gene id: BBOV_IV005280
- Succinate dehydrogenase; EC Number: 1.3.99.1; Gene id: BBOV_IV007210
- Glutamate dehydrogenase (NADP-specific); EC Number: 1.4.1.4; Gene id: BBOV_IV010390
- Dihydrolipoamide dehydrogenase (part of oxoglutarate dehydrogenase complex); EC Number: 1.8.1.4; Gene id: BBOV_IV007190
- Dihydrolipoamide S-succinyl transferase (part of oxoglutarate dehydrogenase complex); EC Number: 2.3.1.61; Gene id: BBOV_IV004840
- Citrate (si)-synthase; EC Number: 2.3.3.1; Gene id: BBOV_II006920
- Fumarate hydratase; EC Number: 4.2.1.2; Gene id: BBOV_I002540
- Aconitate hydratase; EC Number: 4.2.1.3; Gene id: BBOV_III011790
- Succinate-CoA ligase; EC Number: 6.2.1.4; Gene id: BBOV_III007780
- Succinate-CoA ligase; EC Number: 6.2.1.5; Gene id: BBOV_IV010490
- Amino acid transporter; EC Number: none; Gene id: BBOV_I002120
- Mitochondrial carrier protein; EC Number: none; Gene id: BBOV_II000140
- Oxoglutarate/malate translocator; EC Number: none; Gene id: BBOV_III005160
- Acetyl-CoA transporter; EC Number: none; Gene id: BBOV_IV007580
